5-oxopent-3-ene-1,2,5-tricarboxylate decarboxylase
Rhea reaction RHEA:14397

Enzyme classification: EC 4.1.1.68, 5-oxopent-3-ene-1,2,5-tricarboxylate decarboxylase
Equation: (3E,5R)-5-carboxy-2-oxohept-3-enedioate + H(+) = (4Z)-2-oxohept-4-enedioate + CO2
Left side:
- (3E,5R)-5-carboxy-2-oxohept-3-enedioate [(2R,3E)-5-oxopent-3-ene-1,2,5-tricarboxylate]: CHEBI:87491; formula C8H5O7, charge -3; SMILES O=C([O-])C[C@H](/C=C/C(=O)C(=O)[O-])C(=O)[O-]
- H(+) [hydron]: CHEBI:15378; formula H, charge 1; SMILES [H+]
Right side:
- (4Z)-2-oxohept-4-enedioate: CHEBI:87507; formula C7H6O5, charge -2; SMILES O=C([O-])C/C=C\CC(=O)C(=O)[O-]
- CO2 [carbon dioxide]: CHEBI:16526; formula CO2, charge 0; SMILES O=C=O
Reaction SMILES (left to right): O=C([O-])C[C@H](/C=C/C(=O)C(=O)[O-])C(=O)[O-].[H+]>>O=C([O-])C/C=C\CC(=O)C(=O)[O-].O=C=O
Status: approved, chemically balanced.
Gene Ontology function: GO:0018800 5-oxopent-3-ene-1,2,5-tricarboxylate decarboxylase activity
Cross-references: MetaCyc 4.1.1.68-RXN; KEGG R04133
Comment: Multi-step reaction: RHEA:38031 and RHEA:38035. Johnson, W.H.; Hajipour, G.; Whitman, C.P. Stereochemical studies of 5-(carboxymethyl)-2-hydroxymuconate isomerase and 5-(carboxymethyl)-2-oxo-3-hexene-1,6-dioate decarboxylase from Escherichia coli C: mechanistic and evolutionary implications. J. Am. Chem. Soc. 117, 8719-8726 (1995)

Enzymes curated in Swiss-Prot (3 proteins, 2 organisms):
- Escherichia coli: hpcE, Homoprotocatechuate catabolism bifunctional isomerase/decarboxylase (P37352; experimental; PMID:8223600); hpaG, 4-hydroxyphenylacetate degradation bifunctional isomerase/decarboxylase (Q46978; by similarity)
- Salmonella dublin: hpaG, 4-hydroxyphenylacetate degradation bifunctional isomerase/decarboxylase (Q9RPU5; by similarity)

Literature: PMID:8223600, PMID:7026235
